TUSC3 (tumor suppressor candidate 3)
Signalling relations curated in SPIKE. Organism: Homo sapiens.

- Interacts with: PPP1CA (IP) [PMID 15231748, 16189514]